Organism: Homo sapiens

Regulation collected from pathway and interaction resources:
- AR (Androgen receptor) regulates transcription of [this gene product] [HTRIdb; PMID 20610535]

Intercellular roles and location: ecm, extracellular, ligand, secreted

Target: NTN5
Identifier: Q8WTR8
Protein name: Netrin-5